FGF3
Organism: Homo sapiens
Identifier: P11487
Protein name: Fibroblast growth factor 3

Regulation collected from pathway and interaction resources:
- EYA1 (Protein phosphatase EYA1) activates FGF3 [SPIKE; PMID 12874121]
- FGFR1 (Fibroblast growth factor receptor 1) acts on FGF3 [CellCall, HPRD, PhosphoPoint, Wang; PMID 8663044]
- FGFR2 (Fibroblast growth factor receptor 2) acts on FGF3 [CellCall, CellPhoneDB, DIP, HPRD, PhosphoPoint, Wang; PMID 8663044]
- FGFR3 (Fibroblast growth factor receptor 3) acts on FGF3 [CellCall, HPRD, PhosphoPoint, Wang; PMID 8663044]
- FGFR4 (Fibroblast growth factor receptor 4) acts on FGF3 [CellCall, HPRD, PhosphoPoint, Wang; PMID 8663044]
- SIX1 (Homeobox protein SIX1) activates FGF3 [SPIKE; PMID 12874121]
- Signalling regulators without a cited paper, each inhibits FGF3: MAPK1, MAPK3, SRC [Wang]
- GATA4 (Transcription factor GATA-4) induces transcription of FGF3 [ExTRI, NTNU.Curated, TFactS; PMID 10358083, 15082719]
- LEF1 (Lymphoid enhancer-binding factor 1) induces transcription of FGF3 [Pavlidis2021; PMID 12502739]
- RUNX2 (Runt-related transcription factor 2) induces transcription of FGF3 [ExTRI, NTNU.Curated; PMID 15136142]
- SOX2 (Transcription factor SOX-2) represses transcription of FGF3 [ExTRI, NTNU.Curated, PAZAR, TFactS, DoRothEA confidence D; PMID 15082719]
- SOX3 (Transcription factor SOX-3) represses transcription of FGF3 [ExTRI, NTNU.Curated; PMID 23469052]
- SOX6 (Transcription factor SOX-6) represses transcription of FGF3 [ExTRI, NTNU.Curated; PMID 11504872]
- SOX7 (Transcription factor SOX-7) induces transcription of FGF3 [ExTRI, NTNU.Curated, TFactS; PMID 15082719]
- Transcription factors without a cited paper, each regulates transcription of FGF3: ESR1 [KEGG, PAZAR, DoRothEA confidence D]
- Small molecules without a cited paper, each acts on FGF3: 216239 [CancerDrugsDB]
- Binding partners, no direction known: EBNA1BP2 [HPRD, Lit-BM-17; PMID 11438656]

Intercellular roles and location: ecm, extracellular, intracellular, ligand, secreted, transmembrane
SignaLink pathways: Receptor tyrosine kinase